Organism: Homo sapiens
Source: UniProt family, family

Members (54):
- MAP2K1, MAP2K2, MAP2K3, MAP2K4, MAP2K5, MAP2K6, MAP2K7, MAP3K1, MAP3K10, MAP3K11, MAP3K12, MAP3K13, MAP3K14, MAP3K15, MAP3K19, MAP3K2, MAP3K20, MAP3K21, MAP3K3, MAP3K4, MAP3K5, MAP3K6, MAP3K7, MAP3K8, MAP3K9, MAP4K1, MAP4K2, MAP4K3, MAP4K4, MAP4K5, MINK1, NRK, OXSR1, PAK1, PAK2, PAK3, PAK4, PAK5, PAK6, PBK, SLK, STK10, STK24, STK25, STK26, STK3, STK39, STK4, STRADA, STRADB
- TAOK1, TAOK2, TAOK3, TNIK

Category: Protein kinase superfamily, STE Ser/Thr protein kinase